VDAC1: pathway-derived functional interactions
Reactome functional interaction network. Organism: Homo sapiens.

- VDAC1 is functionally linked, without direction, to [same complex, shared input] ATG12, ATG5, ATG9A, MAP1LC3A, MAP1LC3B, OPTN, SQSTM1, TBK1.